Regulon: Crp regulon
Organism: Shewanella amazonensis SB2B
Source: RegPrecise 3
Regulator type: Transcription factor
Regulation mode: repressor (activator)
Size: 234 genes in 106 operons
Method: comparative genomics reconstruction; positions are relative to the first gene's start codon
Biological process: Carbon catabolism
Effector: Cyclic 3',5'-AMP
Regulator family: CRP
Regulator locus tag: Sama_3004
Regulog: Crp - Shewanellaceae

Regulated operons:
Operon yniC
  Site: AAGTATGAATCAGCTCACACTC at -255 (score 4)
  yniC (Sama_0381): 2-deoxyglucose-6-phosphate hydrolase YniC
Operon SO3421
  Site: AGTCGTGAGTAAAATCACGTTT at -234 (score 4.2)
  SO3421 (Sama_0900): b-type cytochrome, putative
Operon ccmA-ccmB-ccmC-ccmD-ccmE
  Site: TTTTGTGAGTTCCCTCCCAGCT at -207 (score 3.8)
  ccmA (Sama_0245): ABC transporter involved in cytochrome c biogenesis, ATPase component CcmA
  ccmB (Sama_0244): ABC transporter involved in cytochrome c biogenesis, CcmB subunit
  ccmC (Sama_0243): cytochrome c-type biogenesis protein CcmC, putative heme lyase for CcmE
  ccmD (Sama_0242): cytochrome c-type biogenesis protein CcmD, interacts with CcmCE
  ccmE (Sama_0241): cytochrome c-type biogenesis protein CcmE, heme chaperone
Operon SO4606-SO4607-coxG-SO4609
  Site: TAAAGTGATCTTGATCAATATT at -318 (score 4.4)
  SO4606 (Sama_3483): cytochrome c oxidase polypeptide II (EC 1.9.3.1)
  SO4607 (Sama_3484): cytochrome c oxidase polypeptide I (EC 1.9.3.1)
  coxG (Sama_3485): cytochrome oxidase biogenesis protein Cox11-CtaG, copper delivery to Cox1
  SO4609 (Sama_3486): cytochrome c oxidase polypeptide III (EC 1.9.3.1)
Operon cyaC
  Site: TGAATTGATTCAGATCACGTTA at -102 (score 4.2)
  cyaC (Sama_0861): Adenylate cyclase (EC 4.6.1.1)
Operon nqrA-2-nqrB-2-nqrC-2-nqrD-1-nqrE-2-nqrF-2
  Site: CAGCGTGATTGCGATCGCATTT at -127 (score 4.3)
  nqrA-2 (Sama_2539): Na(+)-translocating NADH-quinone reductase subunit A (EC 1.6.5.-)
  nqrB-2 (Sama_2538): Na(+)-translocating NADH-quinone reductase subunit B (EC 1.6.5.-)
  nqrC-2 (Sama_2537): Na(+)-translocating NADH-quinone reductase subunit C (EC 1.6.5.-)
  nqrD-1 (Sama_2536): Na(+)-translocating NADH-quinone reductase subunit D (EC 1.6.5.-)
  nqrE-2 (Sama_2535): Na(+)-translocating NADH-quinone reductase subunit E (EC 1.6.5.-)
  nqrF-2 (Sama_2534): Na(+)-translocating NADH-quinone reductase subunit F (EC 1.6.5.-)
Operon cytcB
  Site: AAATATTGCCCCGATCACATAT at -95 (score 3.7)
  cytcB (Sama_0091): diheme cytochrome c4
Operon SO1247
  Site: TCATGTGAGCCAGGTTAAAAAA at -108 (score 3.8)
  SO1247 (Sama_0996): hypothetical protein
Operon bfd
  Site: AAGTGAGAAATAGCTCACCTAT at -99 (score 4.1)
  bfd (Sama_3040): bacterioferritin-associated ferredoxin
Operon SO2637
  Site: ATTTGTGATCACTGTGGCAATT at -139 (score 4)
  SO2637 (Sama_2066): hypothetical protein
Operon SO3551-Sama_1069
  Site: ATGTGTGAGCTTTGGCAAATTT at -192 (score 4.2)
  SO3551 (Sama_1068): RNA polymerase sigma-70 factor, ECF subfamily
  Sama_1069: hypothetical protein
Operon deoA-deoB-deoD-2
  Site: ATTTGTGATCCGCGTCGAAACG at -135 (score 3.9)
  deoA (Sama_0974): thymidine phosphorylase (EC 2.4.2.4)
  deoB (Sama_0975): phosphopentomutase (EC 5.4.2.7)
  deoD-2 (Sama_0976): purine nucleoside phosphorylase (EC 2.4.2.1)
Operon Sama_3618-SO4505-SO4506-SO4507-SO4508-SO4509-fdhB-1-SO4511
  Site: TTTGATGATCCACTTCAAACTT at -113 (score 4)
  Sama_3618: hypothetical protein
  SO4505 (Sama_3617): hypothetical protein probably related to Formate dehydrogenase function
  SO4506 (Sama_3616): iron-sulfur cluster-binding protein
  SO4507 (Sama_3615): putative formate dehydrogenase-specific chaperone
  SO4508 (Sama_3614): formate dehydrogenase subunit or accessory protein
  SO4509 (Sama_3613): formate dehydrogenase-O, major subunit (EC 1.2.1.2)
  fdhB-1 (Sama_3612): formate dehydrogenase-O, iron-sulfur subunit (EC 1.2.1.2); putative formate dehydrogenase iron-sulfur subunit (EC 1.2.1.2)
  SO4511 (Sama_3611): formate dehydrogenase -O, gamma subunit (EC 1.2.1.2)
Operon Sputcn32_0777
  Site: AAAGTTGATTCACATCAAATTA at -139 (score 4.3)
  Sputcn32_0777 (Sama_0549): hypothetical protein
Operon Sama_1125
  Site: TTCCTTGATCCAGATCACACAT at -126 (score 4.5)
  Sama_1125: hypothetical protein
Operon SO0141
  Site: TTTTGTGATGTGGATTAGAAAT at -137 (score 4.6)
  SO0141 (Sama_0142): sensory box/GGDEF family protein
Operon ycbW
  Site: TTATGTTATTAATGCCACATAC at -2 (score 3.9)
  ycbW (Sama_1594): probable membrane protein YcbW
Operon pckA
  Site: TTTTCAGATCCGGCTCACACAT at -145 (score 4.1)
  pckA (Sama_0165): phosphoenolpyruvate carboxykinase [ATP] (EC 4.1.1.49)
Operon Sama_2899
  Site: AACTGTGATCTGAACCGCAGAA at -126 (score 4.2)
  Sama_2899: transcriptional regulator, LysR family
Operon SO3987
  Site: AAATTGAATATGGATCACATTT at -307 (score 4.1)
  SO3987 (Sama_0602): hypothetical protein
Operon rplY
  Site: AAATGTGAACAAGATCACAGGC at -233 (score 3.9)
  rplY (Sama_1614): LSU ribosomal protein L25p
Operon serA-SO0861
  Site: TTATGTGATATTGTTCTGGTTT at -144 (score 4.2)
  serA (Sama_2949): D-3-phosphoglycerate dehydrogenase (EC 1.1.1.95)
  SO0861 (Sama_2950): folate-dependent protein for Fe/S cluster synthesis/repair in oxidative stress
Operon sdhC-SO1927.1-sdhA-sdhB-sucA-sucB-sucC-sucD
  Site: TTTTGTGACGACTGTCGCCGTG at -80 (score 3.7)
  sdhC (Sama_1423): Succinate dehydrogenase cytochrome b-556 subunit
  SO1927.1 (Sama_1424): Succinate dehydrogenase hydrophobic membrane anchor protein
  sdhA (Sama_1425): succinate dehydrogenase flavoprotein subunit (EC 1.3.99.1)
  sdhB (Sama_1426): succinate dehydrogenase iron-sulfur protein (EC 1.3.99.1)
  sucA (Sama_1427): 2-oxoglutarate dehydrogenase E1 component (EC 1.2.4.2)
  sucB (Sama_1428): dihydrolipoamide succinyltransferase component (E2) of 2-oxoglutarate dehydrogenase complex (EC 2.3.1.61)
  sucC (Sama_1429): succinyl-CoA ligase [ADP-forming] beta chain (EC 6.2.1.5)
  sucD (Sama_1430): succinyl-CoA ligase [ADP-forming] alpha chain (EC 6.2.1.5)
Operon SO3553
  Site: AAATTTGCCAAAGCTCACACAT at -82 (score 4.1)
  SO3553 (Sama_1067): putative sulfate permease
Operon SO0318-SO0320-SO0321
  Site: TAATTTGAAGTGAATCATAAAA at -282 (score 4.4)
  SO0318 (Sama_3332): hypothetical protein
  SO0320 (Sama_3331): conserved domain protein
  SO0321 (Sama_3330): hypothetical protein
Operon Sama_2854-SO3681
  Site: AAACTTGATCTGGATCACGAGT at -78 (score 4)
  Sama_2854: hypothetical protein
  SO3681 (Sama_2853): universal stress protein family
Operon gloA
  Site: AACTGTGAGTTGCTTCAGATTT at -96 (score 4.3)
  gloA (Sama_1837): lactoylglutathione lyase (EC 4.4.1.5)
Operon Sama_1838
  Sites: TTAATCGATATGGGTCACAGAA at -324 (score 3.8); AAGTGTGATGCACGTCACAAAA at -301 (score 5.2)
  Sama_1838: TonB-dependent receptor
Operon Sama_2198
  Site: AATAGTGATTAAGCTCGCGTTT at -151 (score 4.4)
  Sama_2198: hypothetical protein
Operon moaA-moaB-moaC-moaD-moaE-modA-modB-modC
  Site: CTGAGTGAGCGGCGTCACAATT at -180 (score 4)
  moaA (Sama_3524): molybdenum cofactor biosynthesis protein MoaA
  moaB (Sama_3525): molybdenum cofactor biosynthesis protein MoaB
  moaC (Sama_3526): molybdenum cofactor biosynthesis protein MoaC
  moaD (Sama_3527): molybdenum cofactor biosynthesis protein MoaD
  moaE (Sama_3528): molybdenum cofactor biosynthesis protein MoaE
  modA (Sama_3529): molybdenum ABC transporter, substrate-binding protein (TC 3.A.1.8.1)
  modB (Sama_3530): molybdenum transport system permease protein ModB (TC 3.A.1.8.1)
  modC (Sama_3531): molybdenum transport ATP-binding protein ModC (TC 3.A.1.8.1)
Operon SO1821
  Sites: TTATCTGATAGAGATTTCAATT at -168 (score 3.9); TGTTGTGATTTTTAACACGTTT at -140 (score 4.5)
  SO1821 (Sama_1251): outer membrane porin, putative
Operon Sama_1068-Sama_1069-SO3412
  Site: ATGTGTGAGCTTTGGCAAATTT at -192 (score 4.2)
  Sama_1068: RNA polymerase sigma-70 factor, ECF subfamily
  Sama_1069: hypothetical protein
  SO3412 (Sama_1070): extracellular solute-binding proteins, family 3 protein
Operon scyA
  Site: CAATTTGATGCAGTTCCAATAA at -225 (score 4)
  scyA (Sama_0246): cytochrome c-type protein
Operon argR
  Site: ATTTGTGAGGTAGATCCTCAAA at -262 (score 4)
  argR (Sama_0671): arginine pathway regulatory protein ArgR, repressor of arg regulon
Operon SO2806
  Site: AATTGTGAAGCCAGTCACGGTG at -85 (score 4)
  SO2806 (Sama_1287): hypothetical protein
Operon hemG-SO3719
  Site: AAATGTGAGGCAGTTGGAATTT at -130 (score 3.9)
  hemG (Sama_2882): protoporphyrinogen IX oxidase, oxygen-independent, HemG (EC 1.3.-.-)
  SO3719 (Sama_2881): hypothetical protein
Operon acnB
  Site: GAGTGTGAGCTGATTCATACTT at -138 (score 4)
  acnB (Sama_0382): aconitate hydratase 2 (EC 4.2.1.3) @ 2-methylisocitrate dehydratase (EC 4.2.1.99)
Operon narQ-narP
  Site: GGATGTGTTATTGTTCACACTT at -112 (score 4)
  narQ (Sama_0647): Nitrate/nitrite sensor protein (EC 2.7.3.-)
  narP (Sama_0646): Nitrate/nitrite response regulator protein
Operon udp
  Site: ATTCGTGATCCAGTTAACCTTA at -92 (score 4.7)
  udp (Sama_0412): Uridine phosphorylase (EC 2.4.2.3)
Operon SO0543
  Sites: CATTGTTACTCACTTCATACAT at -240 (score 3.9); ATTTATGACCATACTCACAGAG at -126 (score 3.9)
  SO0543 (Sama_3164): hypothetical protein
Operon SO1539
  Site: TTATGTGATTTATGTCTCGATT at -183 (score 4.7)
  SO1539 (Sama_2422): Probable acylaminoacyl-peptidase (EC 3.4.19.1)
Operon SO3553-Sama_1066-Sama_1065-purE-purK-SO3556
  Site: AAATTTGCCAAAGCTCACACAT at -82 (score 4.1)
  SO3553 (Sama_1067): putative sulfate permease
  Sama_1066: hypothetical protein
  Sama_1065: L-sorbosone dehydrogenase
  purE (Sama_1064): phosphoribosylaminoimidazole carboxylase catalytic subunit (EC 4.1.1.21)
  purK (Sama_1063): phosphoribosylaminoimidazole carboxylase ATPase subunit (EC 4.1.1.21)
  SO3556 (Sama_1062): cyclic nucleotide phosphodiesterase, putative
Operon SO2757
  Site: AATTTGGAGGAATATCACACAA at -210 (score 3.9)
  SO2757 (Sama_2095): Histidine permease YuiF
Operon feoA-feoB
  Site: AAGTGTGATGAGTGTCACGCCG at -228 (score 3.8)
  feoA (Sama_1214): Ferrous iron transport protein A
  feoB (Sama_1215): Ferrous iron transport protein B
Operon sel1
  Site: AACCATGATGCAGATCGAAATT at -319 (score 3.8)
  sel1 (Sama_3003): Sel1 domain protein repeat-containing protein precursor
Operon cdd
  Site: AAATGGGATTAGACTCCCATTA at -82 (score 4)
  cdd (Sama_1974): cytidine deaminase (EC 3.5.4.5)
Operon icd
  Site: AATCGAGACATAAATCACATAA at -89 (score 4.5)
  icd (Sama_2423): Isocitrate dehydrogenase [NAD] (EC 1.1.1.41)
Operon Sama_3031
  Sites: TAGAGTGATCCTCTGCAAAGAA at -165 (score 3.9); AATTATGATGCAATTCAAATAA at -104 (score 4.8)
  Sama_3031: hypothetical protein
Operon putP
  Site: AATTGGGATCCGACCCAAACTT at -77 (score 3.8)
  putP (Sama_2177): proline/sodium symporter PutP (TC 2.A.21.2.1) @ propionate/sodium symporter
Operon cyaA
  Site: AAATGTGATCTCTATCGCAAAT at -90 (score 5.4)
  cyaA (Sama_3253): Adenylate cyclase (EC 4.6.1.1)
Operon SO4134
  Site: CTTAGTGATCCGGATCACTTTT at -89 (score 4.5)
  SO4134 (Sama_0411): Protein of unknown function DUF465
Operon engB
  Site: ATATGTGATCGGGGCAATATTT at -96 (score 4.1)
  engB (Sama_0092): GTP-binding protein EngB
Operon SO0934-nhaD
  Sites: AATTTTTACGTGATTCAGATAA at -112 (score 3.9); TTACGTGATTCAGATAAAGCTT at -107 (score 4.1); TTTTGTGGTGTATTTCGCATTT at -87 (score 4.7)
  SO0934 (Sama_2754): Putative salt-induced outer membrane protein
  nhaD (Sama_2753): Na+/H+ antiporter NhaD type
Operon SO4503-SO4502
  Site: AAGTTTGAAGTGGATCATCAAA at -186 (score 3.9)
  SO4503 (Sama_3619): formate dehydrogenase chain D (EC 1.2.1.2)
  SO4502 (Sama_3620): conserved domain protein
Operon mtrC-mtrA-mtrB
  Sites: TTTTTTGATCTGAAACAGCTTT at -230 (score 3.9); TAGCCGGATCCAGTTCACACAT at -178 (score 3.6)
  mtrC (Sama_1208): surface localized decaheme cytochrome c lipoprotein, MtrC
  mtrA (Sama_1207): periplasmic decaheme cytochrome c, MtrA
  mtrB (Sama_1206): outer membrane protein, MtrB
Operon SO3683-SO3684
  Site: ACTCGTGATCCAGATCAAGTTT at -106 (score 4.4)
  SO3683 (Sama_2855): aldehyde dehydrogenase (EC 1.2.1.3); probable coniferyl aldehyde dehydrogenase (EC 1.2.1.68)
  SO3684 (Sama_2856): transcriptional regulator, TetR family
Operon crp
  Site: AATTTCGATCTGCATCATGGTT at -96 (score 3.8)
  crp (Sama_3004): Cyclic AMP receptor protein Crp
Operon ygbA
  Site: TTTTGTGCGCATCTTCATGCTT at -94 (score 3.6)
  ygbA (Sama_3326): nitrosative stress induced protein
Operon SO3553-Sama_1066-Sama_1065-purE-purK-SO3556
  Site: AAATTTGCCAAAGCTCACACAT at -82 (score 4.1)
  SO3553 (Sama_1067): putative sulfate permease
  Sama_1066: hypothetical protein
  Sama_1065: L-sorbosone dehydrogenase
  purE (Sama_1064): phosphoribosylaminoimidazole carboxylase catalytic subunit (EC 4.1.1.21)
  purK (Sama_1063): phosphoribosylaminoimidazole carboxylase ATPase subunit (EC 4.1.1.21)
  SO3556 (Sama_1062): cyclic nucleotide phosphodiesterase, putative
Operon Shewana3_0734
  Site: TGATGTGATAGTGATCACACTT at -112 (score 5.1)
  Shewana3_0734 (Sama_0545): outer membrane porin, putative
Operon Swoo_2741
  Site: TTGTGTGATATTCCTCCAAATT at -115 (score 4.3)
  Swoo_2741 (Sama_2094): Alkyl hydroperoxide reductase subunit C-like protein
Operon hyaA-hyaB-hydC-hyaD-hyaE-hyaF
  Site: AAGCATGACACACCTCATGTTA at -172 (score 3.4)
  hyaA (Sama_1679): Quinone-reactive Ni/Fe-hydrogenase small chain precursor (EC 1.12.5.1)
  hyaB (Sama_1678): Quinone-reactive Ni/Fe-hydrogenase large chain (EC 1.12.5.1)
  hydC (Sama_1677): Ni,Fe-hydrogenase I cytochrome b subunit
  hyaD (Sama_1676): Hydrogenase maturation protease (EC 3.4.24.-)
  hyaE (Sama_1675): NiFe hydrogenase assembly chaperone, HyaE
  hyaF (Sama_1674): NiFe hydrogenase assembly protein, HypF
Operon hmgR
  Site: ATATGTGATCTGGGTATCAATT at -135 (score 4.7)
  hmgR (Sama_1570): Tyrosine degradation transcriptional regulator, LysR family
Operon cydD-cydC
  Sites: TTTTTTGATCCAGCGCAAATTC at -137 (score 4.2); TTCTGTGAATCCCCTAACAAAT at -118 (score 4.2)
  cydD (Sama_2679): Transport ATP-binding protein CydD
  cydC (Sama_2678): Transport ATP-binding protein CydC
Operon frdC1-fdrC2-frdA-frdB
  Site: GTTTGTGATCCGCTTCCAATAA at -144 (score 4.1)
  frdC1 (Sama_3222): Fumarate reductase cytochrome b subunit
  fdrC2 (Sama_3221): Fumarate reductase cytochrome b subunit
  frdA (Sama_3220): Succinate dehydrogenase flavoprotein subunit (EC 1.3.99.1)
  frdB (Sama_3219): Succinate dehydrogenase iron-sulfur protein (EC 1.3.99.1)
Operon ccoN-ccoO-ccoQ-ccoP
  Site: TTTTTTGACACAGCTCAAGTAT at -180 (score 4.3)
  ccoN (Sama_1791): Cbb3-type cytochrome c oxidase, subunit I, CcoN
  ccoO (Sama_1792): Cbb3-type cytochrome c oxidase, subunit II, CcoO
  ccoQ (Sama_1793): Cbb3-type cytochrome c oxidase, subunit IV, CcoQ
  ccoP (Sama_1794): Cbb3-type cytochrome c oxidase, subunit III, CcoP
Operon Spea_1673
  Site: CTATGTTAGCTGTGTCGCAAAT at -278 (score 3.9)
  Spea_1673 (Sama_1499): hypothetical protein
Operon ompW
  Site: AATTGTTACGGACGTAACAGAA at -56 (score 4)
  ompW (Sama_1371): outer membrane protein W precursor
Operon Sama_1307
  Site: TTTTGTGAGCTGCATCACGGCA at -51 (score 4.3)
  Sama_1307: hypothetical protein
Operon fahA-maiA
  Site: AATTGTGATTTGAGTCACGCTA at -111 (score 5)
  fahA (Sama_2219): Fumarylacetoacetate hydrolase family protein
  maiA (Sama_2218): Maleylacetoacetate isomerase (EC 5.2.1.2)
Operon yfiA-2
  Site: AAACGTGATTTTACTCACGACT at -78 (score 4.3)
  yfiA-2 (Sama_0899): Ribosome hibernation protein YfiA
Operon Sfri_4035-Sfri_4034-Sfri_4033
  Site: TTTGTTGATCTGGATCATTAAT at -108 (score 3.8)
  Sfri_4035 (Sama_0589): Conserved hypothetical signal peptide protein
  Sfri_4034 (Sama_0588): FMN-binding domain-containing protein
  Sfri_4033 (Sama_0587): PepSY-associated TM helix domain-containing protein
Operon phhA-phhB
  Site: AAACGTGAGGCAGTTAACAAAA at -76 (score 4.6)
  phhA (Sama_2222): Phenylalanine-4-hydroxylase (EC 1.14.16.1)
  phhB (Sama_2221): Pterin-4-alpha-carbinolamine dehydratase (EC 4.2.1.96)
Operon purH-purD
  Site: TATTGTGAAATCACGCAGAAAA at -194 (score 4)
  purH (Sama_0395): IMP cyclohydrolase (EC 3.5.4.10) / Phosphoribosylaminoimidazolecarboxamide formyltransferase (EC 2.1.2.3)
  purD (Sama_0394): Phosphoribosylamine--glycine ligase (EC 6.3.4.13)
Operon Sama_3096-SO3967
  Sites: TAATGGTATTAATATCAAATAT at -197 (score 4); AGTCGTTATACTGGCCACAAAA at -40 (score 3.7)
  Sama_3096: Outer membrane lipoprotein omp16 precursor
  SO3967 (Sama_3095): Molybdenum-binding periplasmic protein
Operon Sama_2599
  Site: CTGCTTGATGAGGATCACAATT at -87 (score 4.2)
  Sama_2599: putative lipoprotein
Operon Spea_3717-omp_Zn-znuA-znuB
  Site: AAACTTGAGCCGCTTCACAAAT at -38 (score 4.5)
  Spea_3717 (Sama_3143): hypothetical protein
  omp_Zn (Sama_3142): zinc-regulated TonB-dependent outer membrane receptor
  znuA (Sama_3141): zinc ABC transporter, periplasmic-binding protein ZnuA
  znuB (Sama_3140): zinc ABC transporter, inner membrane permease protein ZnuB
Operon SO2535
  Site: ATAAGCGATCCTGATCACAAGT at -195 (score 3.9)
  SO2535 (Sama_1869): Predicted glutamine amidotransferase
Operon hmgA
  Site: AATTGATACCCAGATCACATAT at -78 (score 4.5)
  hmgA (Sama_1569): Homogentisate 1,2-dioxygenase (EC 1.13.11.5)
Operon SO3890
  Site: TAATTTGATGTGAATCAACTTT at -128 (score 4.7)
  SO3890 (Sama_0550): methyl-accepting chemotaxis protein
Operon phk
  Sites: ACTCGTGATCAAGCTCACGGTT at -240 (score 4.1); AATTTGGATGTGGGGCACATTT at -99 (score 4.1)
  phk (Sama_0915): Xylulose-5-phosphate phosphoketolase (EC 4.1.2.9)
Operon ydhD
  Site: ATCTGTGATGTGAATCATTCTT at -173 (score 4.2)
  ydhD (Sama_1919): Probable monothiol glutaredoxin ydhD
Operon Sama_2901-nrfB-nrfC-nrfD-2
  Site: AAAAGAGACTTAGATCATATTT at -285 (score 4.1)
  Sama_2901: hypothetical protein
  nrfB (Sama_2902): Cytochrome c-type protein NrfB precursor
  nrfC (Sama_2903): 4Fe-4S ferredoxin iron-sulfur binding domain-containing protein
  nrfD-2 (Sama_2904): nitrite reductase, quinol dehydrogenase component, NrfD
Operon fadB-fadA
  Site: TGCTGTGCAGTGTATCACAAAG at -193 (score 3.8)
  fadB (Sama_0032): enoyl-CoA hydratase (EC 4.2.1.17) / delta(3)-cis-delta(2)-trans-enoyl-CoA isomerase (EC 5.3.3.8) / 3-hydroxyacyl-CoA dehydrogenase (EC 1.1.1.35) / 3-hydroxybutyryl-CoA epimerase (EC 5.1.2.3)
  fadA (Sama_0031): 3-ketoacyl-CoA thiolase (EC 2.3.1.16) @ acetyl-CoA acetyltransferase (EC 2.3.1.9)
Operon mtrD-mtrE-mtrF-omcA
  Site: CGGCGTGACACTCATCACACTT at -189 (score 3.9)
  mtrD (Sama_1213): periplasmic decaheme cytochrome c, MtrD
  mtrE (Sama_1212): outer membrane protein, MtrE
  mtrF (Sama_1211): surface localized decaheme cytochrome c lipoprotein, MtrF
  omcA (Sama_1210): surface localized decaheme cytochrome c lipoprotein, OmcA
Operon fumB
  Site: ACTTGTGATGTAGCCCAAAGAT at -144 (score 4.2)
  fumB (Sama_1688): Fumarate hydratase class I, aerobic (EC 4.2.1.2)
Operon SO0939-Sama_2751
  Site: AATTGTGATATTGAACAATATG at -297 (score 3.9)
  SO0939 (Sama_2750): split-soret diheme cytochrome c
  Sama_2751: hypothetical protein
Operon astC-astA-astD-SO0620
  Site: AACTGGTATTTCGATCACAATT at -142 (score 4)
  astC (Sama_3011): Acetylornithine aminotransferase (EC 2.6.1.11) / N-succinyl-L,L-diaminopimelate aminotransferase (EC 2.6.1.17) / Succinylornithine transaminase (EC 2.6.1.81)
  astA (Sama_3010): Arginine N-succinyltransferase (EC 2.3.1.109)
  astD (Sama_3009): Succinylglutamic semialdehyde dehydrogenase (EC 1.2.1.71)
  SO0620 (Sama_3008): FIG008480: hypothetical protein
Operon hemC-hemD-hemX-hemY
  Site: ATTTGCGATAGAGATCACATTT at -89 (score 5.1)
  hemC (Sama_3254): Porphobilinogen deaminase (EC 2.5.1.61)
  hemD (Sama_3255): Uroporphyrinogen-III synthase (EC 4.2.1.75)
  hemX (Sama_3256): Homolog of E. coli HemX protein
  hemY (Sama_3257): HemY domain-containing protein
Operon hcp-hcr
  Site: TAAGATGATCTGCTTCAAGGAA at -113 (score 3.6)
  hcp (Sama_0895): Hydroxylamine reductase (EC 1.7.-.-)
  hcr (Sama_0896): Flavodoxin reductases (ferredoxin-NADPH reductases) family 1
Operon fadD1
  Site: TTATGTGATGATTGTCAAAAAT at -140 (score 4.8)
  fadD1 (Sama_1934): Long-chain-fatty-acid--CoA ligase (EC 6.2.1.3)
Operon SO4142-SO4143-SO4144
  Site: AAACGTCACATAGATCACACAC at -268 (score 3.9)
  SO4142 (Sama_3178): cytochrome c family protein
  SO4143 (Sama_3179): hypothetical protein
  SO4144 (Sama_3180): octaheme tetrathionate reductase
Operon pepQ-SO0023-trkH-1-hemG
  Site: CTTTGTGATACACTGCACAGCA at -109 (score 4)
  pepQ (Sama_0033): Xaa-Pro dipeptidase PepQ (EC 3.4.13.9)
  SO0023 (Sama_0034): FIG000605: protein co-occurring with transport systems (COG1739)
  trkH-1 (Sama_0035): potassium uptake protein TrkH
  hemG (Sama_0036): protoporphyrinogen IX oxidase, oxygen-independent, HemG (EC 1.3.-.-)
Operon SO3895
  Site: AAGTGTGATCACTATCACATCA at -214 (score 4.8)
  SO3895 (Sama_0546): HesA/MoeB/ThiF family protein related to EC-YgdL
Operon fadI-fadJ
  Site: AAGTTAGAATCGGGTCACACTT at -112 (score 3.6)
  fadI (Sama_2168): 3-ketoacyl-CoA thiolase (EC 2.3.1.16)
  fadJ (Sama_2167): Enoyl-CoA hydratase (EC 4.2.1.17) / Delta(3)-cis-delta(2)-trans-enoyl-CoA isomerase (EC 5.3.3.8) / 3-hydroxyacyl-CoA dehydrogenase (EC 1.1.1.35) / 3-hydroxybutyryl-CoA epimerase (EC 5.1.2.3)
Operon ilvC
  Site: TATAGTGAGTTCAATCACAATC at -88 (score 4.4)
  ilvC (Sama_3282): Ketol-acid reductoisomerase (EC 1.1.1.86)
Operon mviN-ribF-ileS-lspA-fkbP-2-lytB-pilV-pilW-pilX-pilY1-pilE
  Site: TATTGTTACTGGCAGCAAACAA at -138 (score 3.9)
  mviN (Sama_0922): proposed peptidoglycan lipid II flippase MurJ
  ribF (Sama_0923): riboflavin kinase (EC 2.7.1.26) / FMN adenylyltransferase (EC 2.7.7.2)
  ileS (Sama_0924): isoleucyl-tRNA synthetase (EC 6.1.1.5)
  lspA (Sama_0925): lipoprotein signal peptidase (EC 3.4.23.36)
  fkbP-2 (Sama_0926): FKBP-type peptidyl-prolyl cis-trans isomerase slpA (EC 5.2.1.8)
  lytB (Sama_0927): 4-hydroxy-3-methylbut-2-enyl diphosphate reductase (EC 1.17.1.2)
  pilV (Sama_0928): type IV fimbrial biogenesis protein PilV
  pilW (Sama_0929): type IV fimbrial biogenesis protein PilW
  pilX (Sama_0930): type IV fimbrial biogenesis protein PilX
  pilY1 (Sama_0931): type IV fimbrial biogenesis protein PilY1
  pilE (Sama_0932): type IV pilus biogenesis protein PilE
Operon atoB-mmsA-SO1679-SO1680-SO1681-mmsB-fabG
  Site: AACCGCGACCGCCATCACATTT at -67 (score 4.1)
  atoB (Sama_1375): 3-ketoacyl-CoA thiolase [isoleucine degradation] (EC 2.3.1.16)
  mmsA (Sama_1376): methylmalonate-semialdehyde dehydrogenase (EC 1.2.1.27)
  SO1679 (Sama_1377): branched-chain acyl-CoA dehydrogenase (EC 1.3.99.12)
  SO1680 (Sama_1378): enoyl-CoA hydratase [valine degradation] (EC 4.2.1.17) / enoyl-CoA hydratase [isoleucine degradation] (EC 4.2.1.17)
  SO1681 (Sama_1379): 3-hydroxyisobutyryl-CoA hydrolase (EC 3.1.2.4)
  mmsB (Sama_1380): 3-hydroxyisobutyrate dehydrogenase (EC 1.1.1.31)
  fabG (Sama_1381): 3-hydroxyacyl-CoA dehydrogenase [isoleucine degradation] (EC 1.1.1.35)
Operon mdh
  Site: TTTGAGGATCTACCTCACAAAT at -46 (score 3.8)
  mdh (Sama_0672): malate dehydrogenase (EC 1.1.1.37)
Operon sodB
  Site: AAGAATGATTCACATCACAGAT at -91 (score 4.2)
  sodB (Sama_1920): superoxide dismutase [Fe] (EC 1.15.1.1)
Operon fadE2
  Site: ACTTGTGATCAGGATCGCTTAT at -64 (score 4.3)
  fadE2 (Sama_1870): Acyl-CoA dehydrogenase, short-chain specific (EC 1.3.99.2)
Operon SO4520
  Site: AAATATGCGCTGCTTAACAAAA at -171 (score 3.9)
  SO4520 (Sama_3604): Oxygen-independent coproporphyrinogen III oxidase, putative
Operon SO3090-SO3091-Sama_2171-SO3093-SO3094-SO3095
  Site: AAGTGTGACCCGATTCTAACTT at -137 (score 4.2)
  SO3090 (Sama_2169): MoxR-like ATPase in aerotolerance operon
  SO3091 (Sama_2170): Conserved hypothetical protein
  Sama_2171: hypothetical protein
  SO3093 (Sama_2172): von Willebrand factor type A domain protein
  SO3094 (Sama_2173): TPR domain protein in aerotolerance operon
  SO3095 (Sama_2174): hypothetical protein
Operon SO2753
  Site: TTGTGTGATCTTGCGCACGTTA at -226 (score 4.7)
  SO2753 (Sama_2091): prolyl endopeptidase (EC 3.4.21.26)
Operon etfD
  Site: AATTGTGACGCCGCTCACTCAG at -157 (score 4.3)
  etfD (Sama_3523): Electron transfer flavoprotein-ubiquinone oxidoreductase (EC 1.5.5.1)
Operon Sama_2223-Sama_2224-Sama_2225-Sama_2226-Sama_2227-mtrF
  Site: TTTTGTTAACTGCCTCACGTTT at -304 (score 4.5)
  Sama_2223: UTP--glucose-1-phosphate uridylyltransferase (EC 2.7.7.9)
  Sama_2224: UDP-glucose 4-epimerase (EC 5.1.3.2)
  Sama_2225: ferredoxin-type protein NapF
  Sama_2226: Protein of unknown function DUF583
  Sama_2227: Transcriptional regulator, LysR family
  mtrF (Sama_2228): decaheme cytochrome c MtrF
